Schematic diagram illustrating the proposed signaling pathway involved in cigarette smoke extract-induced increase in expressions of inflammatory genes in airway smooth muscle cells
Airway Inflammation and Hypersensitivity Induced by Chronic Smoking. Yu Ru Kou, et al. Respir Physiol Neurobiol. ;178(3):395-405. PMC3169732, F6

Schematic diagram illustrating the proposed signaling pathway involved in cigarette smoke extract-induced increase in expressions of inflammatory genes in airway smooth muscle cells. Cigarette smoke extract activates the TLR4/MyD88/TRAF6 signaling leading to the formation of a complex encompassing c-Src, p47phox and NADPH oxidase. The activated NADPH oxidase then promotes generation of reactive oxygen species (ROS), which in turn initiates the activation of redox-sensitive signaling pathways (e.g., MAPKs and PI3K/Akt) and transcription factors (e.g., AP-1 and NF-κB) and ultimately induces the increase in expressions of various inflammatory genes (modified from ; ).

Candidate Homo sapiens genes, from OCR of the figure and alias matching: MYD88, TRAF6, TLR4
Candidate Mus musculus genes, from OCR of the figure and alias matching: Src, Myd88, Traf6, Tlr4
